Compound: 3',5'-Cyclic nucleotide
KEGG compound C04212
Also called: Nucleoside 3',5'-cyclic phosphate

[Reactions]
  3',5'-Cyclic nucleotide + H2O <=> Nucleoside 5'-phosphate (R03259, EC 3.1.4.17)
